Coro2a (MGI:MGI:1345966)
GO-CAM causal activity model. Organism: Mus musculus.

Annotated activities:
- Coro2a has actin binding [PMID 9778037]